Organism: Escherichia coli K-12
Cofactors: Cobalt, FAD, NADH, NADPH
EC: 1.17.1.2
Copies in the complex: 2

## Reactions catalysed
1-hydroxy-2-methyl-2-(E)-butenyl 4-diphosphate + Hydrogen Ion + NADPH => Water + NADPH + Isopentenyl pyrophosphate
1-hydroxy-2-methyl-2-(E)-butenyl 4-diphosphate + Hydrogen Ion + NADPH => NADP + Water + Dimethylallylpyrophosphate

## Function
Involved in isopentenyl diphosphate biosynthetic process, mevalonate-independent pathway. Converts 1-hydroxy-2-methyl-2-(E)-butenyl 4-diphosphate into isopentenyl diphosphate (IPP) and dimethylallyl diphosphate (DMAPP). Is also involved in penicillin tolerance and control of the stringent response. Seems to directly or indirectly interact with relA to maintain it in an inactive form during normal growth.

Enzyme or complex: 1-hydroxy-2-methyl-2-(E)-butenyl 4-diphosphate reductase (4-hydroxy-3-methylbut-2-enyl diphosphate reductase, ispH, UniProt P62623)